Data on one enzyme class from the literature (BRENDA) (part 1 of 10)
Reaction: 1-alkyl-sn-glycero-3-phosphoethanolamine + H2O = 1-alkyl-sn-glycerol 3-phosphate + ethanolamine

Natural substrates and products:
- activity implicated in a large variety of biological processes (during normal development and under pathological conditions). Developmental roles include adipogenesis, intestinal cell motility and neurite morphology, a contribution to disease is described for alzheimer's disease, chronic hepatitis C, multiple sclerosis, neuropathic pain, obesity, rheumatoid arthritis; Homo sapiens [Yuelling 2008]
- binding of ATX to activated platelets and lymphocytes in an integrin-dependent manner mediated by the consecutive cysteine-rich somatomedin-B-like, SMB, domains; Rattus norvegicus [Hausmann 2011]
- brain homogenate forms N-palmitoylethanolamine, N-oleoylethanolamine, and anandamide from their corresponding lyso-N-acylphosphatidylethanolamines by a Mg2+-dependent lysophospholipase D, substrate specificity, overview; Mus musculus, Mus musculus C57BL/6 [Tsuboi 2011]
- heterotrimeric G protein subunits Galphaq and Gbeta1 have lysophospholipase D activity, choline production from lysoPAF by the purified FLAG-tagged Galphaq, overview. K52A, T186A, D205A, G48A and Q209L mutant forms of Galphaq show a significant reduction of lysoPLD activity, whereas G48V does not. The decrease of lysoPLD activity of G48A and Q209L is low; Rattus norvegicus [Aoyama 2011]
- protein-protein interaction with proteins via the enzyme's SMB1 domain, which binds to the PDE domain. The enzyme binds to activated lymphocytes possibly involving an enzyme lymphocyte- and alpha4beta1-specific 458LDV460 motif. Autotaxin (ATX or ENPP2) is an ectonucleotide pyrophosphatase/phosphodiesterase that functions as a secreted lysophospholipase D to produce the multifunctional lipid mediator lysophosphatidic acid from more complex lysophospholipids; Rattus norvegicus [Hausmann 2013]
- the enzyme converts lysophospholipids such as lysophosphatidylcholine to lysophosphatidic acid; Danio rerio, Mus musculus [Kawaguchi 2013]
- the enzyme hydrolyzes extracellular lysophospholipids into the lipid mediator lysophosphatidic acid, a ligand for specific G protein-coupled receptors; Mus musculus, Homo sapiens, Streptomyces chromofuscus, Loxosceles sp. [Perrakis 2014]
- the enzyme is active on human macrophages, erythrocytes, Jurkat and HeLa cells, and on chicken embryo chorioallantoic membrane; Hemiscorpius lepturus [Borchani 2013]
- the product lysophosphatidic acid mediates multiple biological functions; Rattus norvegicus [Xie 2004]
- zATX preferably hydrolyzes LPC and lysophosphatidylethanolamine but does not efficiently hydrolyze lysophosphatidylserine, lysophosphatidylinositol or sphingosylphosphorylcholine; Danio rerio, Danio rerio AB [Yukiura 2011]
- 1-alkyl-sn-glycero-3-phosphocholine + H2O -> 1-alkyl-sn-glycerol 3-phosphate + choline; Mus musculus, Homo sapiens, Gallus gallus, Hemiscorpius lepturus [Perrakis 2014, Morishige 2013, Borchani 2013]
- 1-alkyl-sn-glycero-3-phosphocholine + H2O -> 1-alkyl-sn-glycerol 3-phosphate + choline (16:0, 18:1 and 18:2-lysophosphatidylcholine are the predominant physiological substrates of the enzyme in rabbit aqueous humor); Oryctolagus cuniculus [Tokumura 2012]
- 1-alkyl-sn-glycero-3-phosphoethanolamine + H2O -> 1-alkyl-sn-glycerol 3-phosphate + ethanolamine; Gallus gallus [Morishige 2013]
- 1-alkyl-sn-glycero-3-phosphoethanolamine + H2O <=> 1-alkyl-sn-glycerol 3-phosphate + ethanolamine; Mus musculus [Federico 2008]
- 1-O-alkyl-2-lyso-sn-glycero-3-phosphocholine + H2O -> 1-O-alkyl-2-lyso-sn-glycero-3-phosphate + choline (may play a role in the metabolism of platelet-activating factor); Rattus norvegicus [Wykle 1991]
- lysophosphatidyl choline + H2O -> lysophosphatidic acid + choline; Homo sapiens [Haga 2008]
- lysophosphatidylcholine + H2O -> lysophosphatidic acid + choline; Rattus norvegicus, Gallus gallus, Mus musculus, Mammalia, Homo sapiens [Sugimoto 2006, Morishige 2007, Pradere 2007, Savaskan 2007, Jansen 2007, Morris 2007, Nakasaki 2008, Yuelling 2008, van Meeteren 2008, Pamuklar 2009, Tokumura 2009, Kanda 2008, Iwasawa 2009, Liu 2009, Fotopoulou 2010, Koike 2009, Ma 2010]
- lysophosphatidylcholine + H2O -> lysophosphatidic acid + choline (lysophospholipase D activity); Homo sapiens [Seifert 2008]
- lysophosphatidylcholine + H2O -> lysophosphatidic acid + choline (present in the plasma); Homo sapiens [Nakamura 2007]
- lysophosphatidylcholine + H2O -> lysophosphatidic acid + choline (product: bioactive phospholipid regulating a wide range of cellular responses); Homo sapiens [Giganti 2008]
- lysophosphatidylcholine + H2O -> lysophosphatidic acid + choline (product: lysophosphatidic acid is a bioactive lysophospholipid present in circulating blood); Mus musculus [Tanaka 2006]
- lysophosphatidylcholine + H2O -> lysophosphatidic acid + choline (product: lysophosphatidic acid is a bioactive phospholipid regulating a wide range of cellular responses); Mus musculus [Giganti 2008]
- sphingosylphosphorylcholine + H2O -> sphingosine 1-phosphate + choline; Homo sapiens [Yuelling 2008]

Enzyme: EC 3.1.4.39: alkylglycerophosphoethanolamine phosphodiesterase.
Class: Hydrolases > Acting on ester bonds > Phosphoric-diester hydrolases
Synonyms: More, glycerophosphodiesterase, autotaxin, PLD, lysophospholipase D, phosphodiesterase, alkylglycerophosphorylethanolamine, ATX, GDE1, autocrine motility factor, NPP2, lysoPLD, ATX/NPP2, LPLD, NPP-2, ENPP2, lysoPLD/NPP2, lyso-PLD, NPP2alpha, hATX, human autotaxin alpha, human autotaxin beta, ectonucleotide pyrophosphatase phosphodiesterase-2, lysoPLD autotaxin, nucleotide pyrophosphatase-phosphodiesterase, autotaxin beta, mATX, autotaxin/lysoPLD, human autotaxin, rhATX S48, mATXgamma, ATXgamma, autotaxin gamma, NPP2gamma, ectonucleotide pyrophosphatase/phosphodiesterase 2, GDE4, phosphodiesterase Ialpha/autotoxin, PD-Ialpha/ATX, (ecto)nucleotide pyrophosphatase/phosphodiesterase 2 [(E)NPP2], nucleotide phosphodiesterase/pyrophosphatase (NPP), autotaxin (ATX), ectonucleotide pyrophosphatase/phosphodiesterase, lysophospholipase-D, nucleotide pyrophosphatase/phosphodiesterase 2, ATX/lysoPLD, phosphodiesterase Ialpha, PD-Ialpha, ecto-nucleotide pyrophosphatase/phosphodiesterase-2, zATX, ENPP, Heminecrolysin, GDPD1, AtxB, GDE7, GDPD3
KEGG pathways: Ether lipid metabolism
MetaCyc pathways: anandamide biosynthesis I; anandamide biosynthesis II; plasmalogen degradation
Protein:
- Homo sapiens, Rattus norvegicus, Oryctolagus cuniculus, Bos taurus, Mus musculus, Streptomyces chromofuscus, Gallus gallus, Mammalia, Danio rerio, Rattus norvegicus Wistar, Loxosceles sp., Mus musculus BALB/c, Hemiscorpius lepturus [Ward 1988, Fernandez-Gallardo 1988, Kawasaki 1987, Tokumura 1986, Wykle 1980, Wykle 1977, Wykle 1974, Tokumura 1999, Furukawa 1995, Wykle 1991, Xie 2004, Kishi 2006, Song 2005, Tanaka 2004, Koike 2006, Kehlen 2004, Hama 2004, van Meeteren 2005, Jansen 2005, Clair 2005a, Ferguson 2006, Clair 2005b, Sugimoto 2006, Morishige 2007, Pradere 2007]
- further papers [Savaskan 2007, Nakamura 2007, Nakamura 2008, Ferry 2007, Liu 2007, Tanaka 2006, Morris 2007, van Meeteren 2006, Nakasaki 2008, Yuelling 2008, van Meeteren 2008, Federico 2008, Pamuklar 2009, Tokumura 2009, Kanda 2008, Wakelam 2008, Iwasawa 2009, Li 2009, Hoeglund 2010a, Jansen 2009a, Liu 2009, Fotopoulou 2010, Endo 2009, Jansen 2009b, Koike 2009]
- further papers [Hoeglund 2010b, Ma 2010, Koh 2009, Im 2010, David 2010, Albers 2010, Block 2010, Inoue 2011, Tania 2010, Zhao 2011, Aoyama 2011, Tsuboi 2011, East 2010, Jiang 2011, Song 2010, Ueda 2010, Saunders 2011, Fulkerson 2011, Nishimasu 2011, Kawaguchi 2013, Hausmann 2013, Rancoule 2014, Ino 2012, Wu 2014, Perrakis 2014]
- further papers [Hozumi 2013, Morishige 2013, Tokumura 2012, Borchani 2013, Kise 2019]
- Sprague-Dawley rat; Rattus norvegicus [Savaskan 2007]
- gene atx; Danio rerio, Danio rerio AB [Yukiura 2011]
- isozymes ATXalpa-ATXdelta; Homo sapiens, Mus musculus [Perrakis 2014]
- ENPP2 (Q13822); Homo sapiens [Haga 2008, Seifert 2008, Mazzocca 2018]
- ENPP2 (Q13822) (ENPP2 (Q13822): gamma isoform); Homo sapiens [Giganti 2008]
- Enpp2 (Q64610); Rattus norvegicus [Jansen 2007, Hausmann 2010, Hausmann 2011]
- Enpp2 (Q9R1E6); Mus musculus [Kawaguchi 2013]
- Enpp2 (Q9R1E6) (Enpp2 (Q9R1E6): gamma isoform; Enpp2 (Q9R1E6): alpha isoform); Mus musculus [Giganti 2008]
- Gdpd1 (Q9CRY7); Mus musculus [Ohshima 2015]
- Gdpd1 (Q9CRY7) (isoform GDE4); Mus musculus [Tsuboi 2015]
- GDPD3 (Q7L5L3); Homo sapiens [Rahman 2016]
- Gdpd3 (Q99LY2); Mus musculus [Rahman 2016]

References:
[Ward 1988] Ward, W.H.J.; Fersht, A.R. Asymmetry of tyrosyl-tRNA synthetase in solution (1988), Biochemistry, 27, 1041-1049.
[Fernandez-Gallardo 1988] Fernandez-Gallardo, S.; Gijon, M.A.; Gracia, M.D.C.; Cano, E.; Sanchez Crespo, M. Biosynthesis of platelet-activating factor in glandular gastric mucosa. Evidence for the involvement of the de novo pathway and modulation by fatty acids (1988), Biochem. J., 254, 707-714.
[Kawasaki 1987] Kawasaki, T.; Snyder, F. The metabolism of lyso-platelet-activating factor (1-O-alkyl-2-lyso-sn-glycero-3-phosphocholine) by a calcium-dependent lysophospholipase D in rabbit kidney medulla (1987), Biochim. Biophys. Acta, 920, 85-93.
[Tokumura 1986] Tokumura, A.; Harada, K.; Fukazawa, K.; Tsukatani, H. Involvement of lysophospholipase D in the production of lysophosphatidic acid in rat plasma (1986), Biochim. Biophys. Acta, 875, 31-38.
[Wykle 1980] Wykle, R.L.; Kraemer, W.F.; Schremmer, J.M. Specificity of lysophospholipase D (1980), Biochim. Biophys. Acta, 619, 58-67.
[Wykle 1977] Wykle, R.L.; Kraemer, W.F.; Schremmer, J.M. Studies of lysophospholipase D of rat liver and other tissues (1977), Arch. Biochem. Biophys., 184, 149-155.
[Wykle 1974] Wykle, R.L.; Schremmer, J.M. A lysophospholipase D pathway in the metabolism of ether-linked lipids in brain microsomes (1974), J. Biol. Chem., 249, 1742-1746.
[Tokumura 1999] Tokumura, A.; Nishioka, Y.; Yoshimoto, O.; Shinomiya, J.; Fukazawa, K. Substrate specificity of lysophospholipase D which produces bioactive lysophosphatidic acids in rat plasma (1999), Biochim. Biophys. Acta, 1437, 235-245.
[Furukawa 1995] Furukawa, M.; Muguruma, k.; Frenkel, R.A.; Johnston, J.M. Metabolic fate of platelet-activating factor in the rat enterocyte: the role of a specifiv lysophospholipase D (1995), Arch. Biochem. Biophys., 319, 274-280.
[Wykle 1991] Wykle, L.; Strum, J.C. Lysophospholipase D (1991), Methods Enzymol., 197, 583-590.
[Xie 2004] Xie, Y.; Meier, K.E. Lysophospholipase D and its role in LPA production (2004), Cell. Signal., 16, 975-981.
[Kishi 2006] Kishi, Y.; Okudaira, S.; Kishi, M.; Hama, K.; Shida, D.; Kitayama, J.; Yamori, T.; Aoki, J.; Fujimaki, T.; Arai, H. Autotaxin is overexpressed in glioblastoma multiforme and contributes to cell motility of glioblastoma by converting lysophosphatidylcoholine to lysophosphatidic acid (2006), J. Biol. Chem., 281, 17492-17500.
[Song 2005] Song, J.; Clair, T.; Noh, J.H.; Eun, J.W.; Ryu, S.Y.; Lee, S.N.; Ahn, Y.M.; Kim, S.Y.; Lee, S.H.; Park, W.S.; Yoo, N.J.; Lee, J.Y.; Nam, S.W. Autotaxin (lysoPLD/NPP2) protects fibroblasts from apoptosis through its enzymatic product, lysophosphatidic acid, utilizing albumin-bound substrate (2005), Biochem. Biophys. Res. Commun., 337, 967-975.
[Tanaka 2004] Tanaka, M.; Kishi, Y.; Takanezawa, Y.; Kakehi, Y.; Aoki, J.; Arai, H. Prostatic acid phosphatase degrades lysophosphatidic acid in seminal plasma (2004), FEBS Lett., 571, 197-204.
[Koike 2006] Koike, S.; Keino-Masu, K.; Ohto, T.; Masu, M. The N-terminal hydrophobic sequence of autotaxin (ENPP2) functions as a signal peptide (2006), Genes Cells, 11, 133-142.
[Kehlen 2004] Kehlen, A.; Englert, N.; Seifert, A.; Klonisch, T.; Dralle, H.; Langner, J.; Hoang-Vu, C. Expression, regulation and function of autotaxin in thyroid carcinomas (2004), Int. J. Cancer, 109, 833-838.
[Hama 2004] Hama, K.; Aoki, J.; Fukaya, M.; Kishi, Y.; Sakai, T.; Suzuki, R.; Ohta, H.; Yamori, T.; Watanabe, M.; Chun, J.; Arai, H. Lysophosphatidic acid and autotaxin stimulate cell motility of neoplastic and non-neoplastic cells through LPA1 (2004), J. Biol. Chem., 279, 17634-17639.
[van Meeteren 2005] van Meeteren, L.A.; Ruurs, P.; Christodoulou, E.; Goding, J.W.; Takakusa, H.; Kikuchi, K.; Perrakis, A.; Nagano, T.; Moolenaar, W.H. Inhibition of autotaxin by lysophosphatidic acid and sphingosine 1-phosphate (2005), J. Biol. Chem., 280, 21155-21161.
[Jansen 2005] Jansen, S.; Stefan, C.; Creemers, J.W.; Waelkens, E.; Van Eynde, A.; Stalmans, W.; Bollen, M. Proteolytic maturation and activation of autotaxin (NPP2), a secreted metastasis-enhancing lysophospholipase D (2005), J. Cell Sci., 118, 3081-3089.
[Clair 2005a] Clair, T.; Koh, E.; Ptaszynska, M.; Bandle, R.W.; Liotta, L.A.; Schiffmann, E.; Stracke, M.L. L-histidine inhibits production of lysophosphatidic acid by the tumor-associated cytokine, autotaxin (2005), Lipids Health Dis., 4, DOI:10.1186/1476-511X-4-5.
[Ferguson 2006] Ferguson, C.G.; Bigman, C.S.; Richardson, R.D.; van Meeteren, L.A.; Moolenaar, W.H.; Prestwich, G.D. Fluorogenic phospholipid substrate to detect lysophospholipase D/autotaxin activity (2006), Org. Lett., 8, 2023-2026.
[Clair 2005b] Clair, T.; Koh, E.; Ptaszynska, M.; Bandle, R.W.; Liotta, L.A.; Schiffmann, E.; Stracke, M.L. L-histidine inhibits production of lysophosphatidic acid by the tumor-associated cytokine, autotaxin (2005), Lipids Health Dis., 4, 5-5.
[Sugimoto 2006] Sugimoto, S.; Sugimoto, H.; Aoyama, C.; Aso, C.; Mori, M.; Izumi, T. Purification and characterization of lysophospholipase D from rat brain (2006), Biochim. Biophys. Acta, 1761, 1410-1418.
[Morishige 2007] Morishige, J.; Touchika, K.; Tanaka, T.; Satouchi, K.; Fukuzawa, K.; Tokumura, A. Production of bioactive lysophosphatidic acid by lysophospholipase D in hen egg white (2007), Biochim. Biophys. Acta, 1771, 491-499.
[Pradere 2007] Pradere, J.P.; Tarnus, E.; Gres, S.; Valet, P.; Saulnier-Blache, J.S. Secretion and lysophospholipase D activity of autotaxin by adipocytes are controlled by N-glycosylation and signal peptidase (2007), Biochim. Biophys. Acta, 1771, 93-102.
[Savaskan 2007] Savaskan, N.E.; Rocha, L.; Kotter, M.R.; Baer, A.; Lubec, G.; van Meeteren, L.A.; Kishi, Y.; Aoki, J.; Moolenaar, W.H.; Nitsch, R.; Braeuer, A.U. Autotaxin (NPP-2) in the brain: cell type-specific expression and regulation during development and after neurotrauma (2007), Cell. Mol. Life Sci., 64, 230-243.
[Nakamura 2007] Nakamura, K.; Ohkawa, R.; Okubo, S.; Tozuka, M.; Okada, M.; Aoki, S.; Aoki, J.; Arai, H.; Ikeda, H.; Yatomi, Y. Measurement of lysophospholipase D/autotaxin activity in human serum samples (2007), Clin. Biochem., 40, 274-277.
[Nakamura 2008] Nakamura, K.; Nangaku, M.; Ohkawa, R.; Okubo, S.; Yokota, H.; Ikeda, H.; Aoki, J.; Yatomi, Y. Analysis of serum and urinary lysophospholipase D/autotaxin in nephrotic syndrome (2008), Clin. Chem. Lab. Med., 46, 150-151.
[Ferry 2007] Ferry, G.; Giganti, A.; Coge, F.; Bertaux, F.; Thiam, K.; Boutin, J.A. Functional invalidation of the autotaxin gene by a single amino acid mutation in mouse is lethal (2007), FEBS Lett., 581, 3572-3578.
[Liu 2007] Liu, X.W.; Sok, D.E.; Yook, H.S.; Sohn, C.B.; Chung, Y.J.; Kim, M.R. Inhibition of lysophospholipase D activity by unsaturated lysophosphatidic acids or seed extracts containing 1-linoleoyl and 1-oleoyl lysophosphatidic acid (2007), J. Agric. Food Chem., 55, 8717-8722.
[Tanaka 2006] Tanaka, M.; Okudaira, S.; Kishi, Y.; Ohkawa, R.; Iseki, S.; Ota, M.; Noji, S.; Yatomi, Y.; Aoki, J.; Arai, H. Autotaxin stabilizes blood vessels and is required for embryonic vasculature by producing lysophosphatidic acid (2006), J. Biol. Chem., 281, 25822-25830.
[Jansen 2007] Jansen, S.; Callewaert, N.; Dewerte, I.; Andries, M.; Ceulemans, H.; Bollen, M. An essential oligomannosidic glycan chain in the catalytic domain of autotaxin, a secreted lysophospholipase-D (2007), J. Biol. Chem., 282, 11084-11091.
[Giganti 2008] Giganti, A.; Rodriguez, M.; Fould, B.; Moulharat, N.; Coge, F.; Chomarat, P.; Galizzi, J.P.; Valet, P.; Saulnier-Blache, J.S.; Boutin, J.A.; Ferry, G. Murine and human autotaxin alpha, beta, gamma isoforms: Gene organization, tissue distribution and biochemical characterization (2008), J. Biol. Chem., 283, 7776-7789.
[Morris 2007] Morris, A.J.; Smyth, S.S. Measurement of autotaxin/lysophospholipase D activity (2007), Methods Enzymol., 434, 89-104.
[van Meeteren 2006] van Meeteren, L.A.; Ruurs, P.; Stortelers, C.; Bouwman, P.; van Rooijen, M.A.; Pradere, J.P.; Pettit, T.R.; Wakelam, M.J.; Saulnier-Blache, J.S.; Mummery, C.L.; Moolenaar, W.H.; Jonkers, J. Autotaxin, a secreted lysophospholipase D, is essential for blood vessel formation during development (2006), Mol. Cell. Biol., 26, 5015-5022.
[Haga 2008] Haga, A.; Hashimoto, K.; Tanaka, N.; Nakamura, K.T.; Deyashiki, Y. Scalable purification and characterization of the extracellular domain of human autotaxin from prokaryotic cells (2008), Protein Expr. Purif., 59, 9-17.
[Nakasaki 2008] Nakasaki, T.; Tanaka, T.; Okudaira, S.; Hirosawa, M.; Umemoto, E.; Otani, K.; Jin, S.; Bai, Z.; Hayasaka, H.; Fukui, Y.; Aozasa, K.; Fujita, N.; Tsuruo, T.; Ozono, K.; Aoki, J.; Miyasaka, M. Involvement of the lysophosphatidic acid-generating enzyme autotaxin in lymphocyte-endothelial cell interactions (2008), Am. J. Pathol., 173, 1566-1576.
[Yuelling 2008] Yuelling, L.M.; Fuss, B. Autotaxin (ATX): a multi-functional and multi-modular protein possessing enzymatic lysoPLD activity and matricellular properties (2008), Biochim. Biophys. Acta, 1781, 525-530.
[van Meeteren 2008] van Meeteren, L.A.; Brinkmann, V.; Saulnier-Blache, J.S.; Lynch, K.R.; Moolenaar, W.H. Anticancer activity of FTY720: phosphorylated FTY720 inhibits autotaxin, a metastasis-enhancing and angiogenic lysophospholipase D (2008), Cancer Lett., 266, 203-208.
[Federico 2008] Federico, L.; Pamuklar, Z.; Smyth, S.S.; Morris, A.J. Therapeutic potential of autotaxin/lysophospholipase d inhibitors (2008), Curr. Drug Targets, 9, 698-708.
[Pamuklar 2009] Pamuklar, Z.; Federico, L.; Liu, S.; Umezu-Goto, M.; Dong, A.; Panchatcharam, M.; Fulerson, Z.; Berdyshev, E.; Natarajan, V.; Fang, X.; van Meeteren, L.A.; Moolenaar, W.H.; Mills, G.B.; Morris, A.J.; Smyth, S.S. Autotaxin/lysopholipase D and lysophosphatidic acid regulate murine hemostasis and thrombosis (2009), J. Biol. Chem., 284, 7385-7394.
[Tokumura 2009] Tokumura, A.; Kume, T.; Taira, S.; Yasuda, K.; Kanzaki, H. Altered activity of lysophospholipase D, which produces bioactive lysophosphatidic acid and choline, in serum from women with pathological pregnancy (2009), Mol. Hum. Reprod., 15, 301-310.
[Kanda 2008] Kanda, H.; Newton, R.; Klein, R.; Morita, Y.; Gunn, M.D.; Rosen, S.D. Autotaxin, an ectoenzyme that produces lysophosphatidic acid, promotes the entry of lymphocytes into secondary lymphoid organs (2008), Nat. Immunol., 9, 415-423.
[Seifert 2008] Seifert, A.; Klonisch, T.; Wulfaenger, J.; Haag, F.; Dralle, H.; Langner, J.; Hoang-Vu, C.; Kehlen, A. The cellular localization of autotaxin impacts on its biological functions in human thyroid carcinoma cells (2008), Oncol. Rep., 19, 1485-1491.
[Wakelam 2008] Wakelam, M.; Powner, D.; Pettitt, T. Determination of phospholipase D, lysophospholipase D and DG kinase signaling pathways in disease states by mass spectrometry (2008), Adv. Enzyme Regul., 48, 254-260.
[Iwasawa 2009] Iwasawa, Y.; Fujii, T.; Nagamatsu, T.; Kawana, K.; Okudaira, S.; Miura, S.; Matsumoto, J.; Tomio, A.; Hyodo, H.; Yamashita, T.; Oda, K.; Kozuma, S.; Aoki, J.; Yatomi, Y.; Taketani, Y. Expression of autotaxin, an ectoenzyme that produces lysophosphatidic acid, in human placenta (2009), Am. J. Reprod. Immunol., 62, 90-95.
[Li 2009] Li, S.; Zhang, J. Lipopolysaccharide induces autotaxin expression in human monocytic THP-1 cells (2009), Biochem. Biophys. Res. Commun., 378, 264-268.
[Hoeglund 2010a] Hoeglund, A.B.; Howard, A.L.; Wanjala, I.W.; Pham, T.C.; Parrill, A.L.; Baker, D.L. Characterization of non-lipid autotaxin inhibitors (2010), Bioorg. Med. Chem., 18, 769-776.
[Jansen 2009a] Jansen, S.; Andries, M.; Vekemans, K.; Vanbilloen, H.; Verbruggen, A.; Bollen, M. Rapid clearance of the circulating metastatic factor autotaxin by the scavenger receptors of liver sinusoidal endothelial cells (2009), Cancer Lett., 284, 216-221.
[Liu 2009] Liu, S.; Murph, M.; Panupinthu, N.; Mills, G.B. ATX-LPA receptor axis in inflammation and cancer (2009), Cell Cycle, 8, 3695-3701.
[Fotopoulou 2010] Fotopoulou, S.; Oikonomou, N.; Grigorieva, E.; Nikitopoulou, I.; Paparountas, T.; Thanassopoulou, A.; Zhao, Z.; Xu, Y.; Kontoyiannis, D.L.; Remboutsika, E.; Aidinis, V. ATX expression and LPA signalling are vital for the development of the nervous system (2010), Dev. Biol., 339, 451-464.
[Endo 2009] Endo, T.; Kano, K.; Motoki, R.; Hama, K.; Okudaira, S.; Ishida, M.; Ogiso, H.; Tanaka, M.; Matsuki, N.; Taguchi, R.; Kanai, M.; Shibasaki, M.; Arai, H.; Aoki, J. Lysophosphatidylmethanol is a pan lysophosphatidic acid receptor agonist and is produced by autotaxin in blood (2009), J. Biochem., 146, 283-293.
[Jansen 2009b] Jansen, S.; Andries, M.; Derua, R.; Waelkens, E.; Bollen, M. Domain interplay mediated by an essential disulfide linkage is critical for the activity and secretion of the metastasis-promoting enzyme autotaxin (2009), J. Biol. Chem., 284, 14296-14302.
[Koike 2009] Koike, S.; Keino-Masu, K.; Ohto, T.; Sugiyama, F.; Takahashi, S.; Masu, M. Autotaxin/lysophospholipase D-mediated lysophosphatidic acid signaling is required to form distinctive large lysosomes in the visceral endoderm cells of the mouse yolk sac (2009), J. Biol. Chem., 284, 33561-33570.
[Hoeglund 2010b] Hoeglund, A.B.; Bostic, H.E.; Howard, A.L.; Wanjala, I.W.; Best, M.D.; Baker, D.L.; Parrill, A.L. Optimization of a pipemidic acid autotaxin inhibitor (2010), J. Med. Chem., 53, 1056-1066.
[Ma 2010] Ma, L.; Uchida, H.; Nagai, J.; Inoue, M.; Aoki, J.; Ueda, H. Evidence for de novo synthesis of lysophosphatidic acid in the spinal cord through phospholipase A2 and autotaxin in nerve injury-induced neuropathic pain (2010), J. Pharmacol. Exp. Ther., 333, 540-546.
[Koh 2009] Koh, E.; Bandle, R.W.; Roberts, D.D.; Stracke, M.L.; Clair, T. Novel point mutations attenuate autotaxin activity (2009), Lipids Health Dis., 8, 4-4.
[Im 2010] Im, E.; Motiejunaite, R.; Aranda, J.; Park, E.Y.; Federico, L.; Kim, T.I.; Clair, T.; Stracke, M.L.; Smyth, S.; Kazlauskas, A. PLCgamma activation drives increased production of autotaxin in endothelial cells and LPA-dependent regression (2010), Mol. Cell. Biol., 30, 2401-2410.
[David 2010] David, M.; Wannecq, E.; Descotes, F.; Jansen, S.; Deux, B.; Ribeiro, J.; Serre, C.M.; Gres, S.; Bendriss-Vermare, N.; Bollen, M.; Saez, S.; Aoki, J.; Saulnier-Blache, J.S.; Clezardin, P.; Peyruchaud, O. Cancer cell expression of autotaxin controls bone metastasis formation in mouse through lysophosphatidic acid-dependent activation of osteoclasts (2010), PLoS ONE, 5, e9741.
[Albers 2010] Albers, H.M.; Dong, A.; van Meeteren, L.A.; Egan, D.A.; Sunkara, M.; van Tilburg, E.W.; Schuurman, K.; van Tellingen, O.; Morris, A.J.; Smyth, S.S.; Moolenaar, W.H.; Ovaa, H. Boronic acid-based inhibitor of autotaxin reveals rapid turnover of LPA in the circulation (2010), Proc. Natl. Acad. Sci. USA, 107, 7257-7262.
[Block 2010] Block, R.C.; Duff, R.; Lawrence, P.; Kakinami, L.; Brenna, J.T.; Shearer, G.C.; Meednu, N.; Mousa, S.; Friedman, A.; Harris, W.S.; Larson, M.; Georas, S. The effects of EPA, DHA, and aspirin ingestion on plasma lysophospholipids and autotaxin (2010), Prostaglandins Leukot. Essent. Fatty Acids, 82, 87-95.
[Hausmann 2010] Hausmann, J.; Christodoulou, E.; Kasiem, M.; De Marco, V.; van Meeteren, L.A.; Moolenaar, W.H.; Axford, D.; Owen, R.L.; Evans, G.; Perrakis, A. Mammalian cell expression, purification, crystallization and microcrystal data collection of autotaxin/ENPP2, a secreted mammalian glycoprotein (2010), Acta Crystallogr. Sect. F, 66, 1130-1135.
[Inoue 2011] Inoue, K.; Tanaka, N.; Haga, A.; Yamasaki, K.; Umeda, T.; Kusakabe, Y.; Sakamoto, Y.; Nonaka, T.; Deyashiki, Y.; Nakamura, K.T. Crystallization and preliminary X-ray crystallographic analysis of human autotaxin (2011), Acta Crystallogr. Sect. F, 67, 450-453.
[Tania 2010] Tania, M.; Khan, A.; Zhang, H.; Li, J.; Song, Y. Autotaxin: a protein with two faces (2010), Biochem. Biophys. Res. Commun., 401, 493-497.
[Zhao 2011] Zhao, J.; He, D.; Berdyshev, E.; Zhong, M.; Salgia, R.; Morris, A.J.; Smyth, S.S.; Natarajan, V.; Zhao, Y. Autotaxin induces lung epithelial cell migration through lysoPLD activity-dependent and -independent pathways (2011), Biochem. J., 439, 45-55.
[Aoyama 2011] Aoyama, C.; Sugimoto, H.; Ando, H.; Yamashita, S.; Horibata, Y.; Sugimoto, S.; Satou, M. The heterotrimeric G protein subunits Galphaq and Gbeta1 have lysophospholipase D activity (2011), Biochem. J., 440, 241-250.
[Tsuboi 2011] Tsuboi, K.; Okamoto, Y.; Ikematsu, N.; Inoue, M.; Shimizu, Y.; Uyama, T.; Wang, J.; Deutsch, D.G.; Burns, M.P.; Ulloa, N.M.; Tokumura, A.; Ueda, N. Enzymatic formation of N-acylethanolamines from N-acylethanolamine plasmalogen through N-acylphosphatidylethanolamine-hydrolyzing phospholipase D-dependent and -independent pathways (2011), Biochim. Biophys. Acta, 1811, 565-577.
[East 2010] East, J.E.; Kennedy, A.J.; Tomsig, J.L.; De Leon, A.R.; Lynch, K.R.; Macdonald, T.L. Synthesis and structure-activity relationships of tyrosine-based inhibitors of autotaxin (ATX) (2010), Bioorg. Med. Chem. Lett., 20, 7132-7136.
[Jiang 2011] Jiang, G.; Madan, D.; Prestwich, G.D. Aromatic phosphonates inhibit the lysophospholipase D activity of autotaxin (2011), Bioorg. Med. Chem. Lett., 21, 5098-5101.
[Song 2010] Song, Y.; Dilger, E.; Bell, J.; Barton, W.A.; Fang, X. Large scale purification and characterization of recombinant human autotaxin/lysophospholipase D from mammalian cells (2010), BMB Rep., 43, 541-546.
[Ueda 2010] Ueda, K.; Yoshihara, M.; Nakao, M.; Tanaka, T.; Sano, S.; Fukuzawa, K.; Tokumura, A. Evaluation of inhibitory actions of flavonols and related substances on lysophospholipase D activity of serum autotaxin by a convenient assay using a chromogenic substrate (2010), J. Agric. Food Chem., 58, 6053-6063.
[Saunders 2011] Saunders, L.P.; Cao, W.; Chang, W.C.; Albright, R.A.; Braddock, D.T.; De La Cruz, E.M. Kinetic analysis of autotaxin reveals substrate-specific catalytic pathways and a mechanism for lysophosphatidic acid distribution (2011), J. Biol. Chem., 286, 30130-30141.
[Fulkerson 2011] Fulkerson, Z.; Wu, T.; Sunkara, M.; Kooi, C.V.; Morris, A.J.; Smyth, S.S. Binding of autotaxin to integrins localizes lysophosphatidic acid production to platelets and mammalian cells (2011), J. Biol. Chem., 286, 34654-34663.
[Yukiura 2011] Yukiura, H.; Hama, K.; Nakanaga, K.; Tanaka, M.; Asaoka, Y.; Okudaira, S.; Arima, N.; Inoue, A.; Hashimoto, T.; Arai, H.; Kawahara, A.; Nishina, H.; Aoki, J. Autotaxin regulates vascular development via multiple lysophosphatidic acid (LPA) receptors in zebrafish (2011), J. Biol. Chem., 286, 43972-43983.
[Hausmann 2011] Hausmann, J.; Kamtekar, S.; Christodoulou, E.; Day, J.E.; Wu, T.; Fulkerson, Z.; Albers, H.M.; van Meeteren, L.A.; Houben, A.J.; van Zeijl, L.; Jansen, S.; Andries, M.; Hall, T.; Pegg, L.E.; Benson, T.E.; Kasiem, M.; Harlos, K.; Kooi, C.W.; Smyth, S.S.; Ovaa, H.; Bollen, M.; Morris, A.J.; Moolenaar, W.H.; Perrakis, A. Structural basis of substrate discrimination and integrin binding by autotaxin (2011), Nat. Struct. Mol. Biol., 18, 198-204.
[Nishimasu 2011] Nishimasu, H.; Okudaira, S.; Hama, K.; Mihara, E.; Dohmae, N.; Inoue, A.; Ishitani, R.; Takagi, J.; Aoki, J.; Nureki, O. Crystal structure of autotaxin and insight into GPCR activation by lipid mediators (2011), Nat. Struct. Mol. Biol., 18, 205-212.
[Kawaguchi 2013] Kawaguchi, M.; Okabe, T.; Okudaira, S.; Nishimasu, H.; Ishitani, R.; Kojima, H.; Nureki, O.; Aoki, J.; Nagano, T. Screening and X-ray crystal structure-based optimization of autotaxin (ENPP2) inhibitors, using a newly developed fluorescence probe (2013), ACS Chem. Biol., 8, 1713-1721.
[Hausmann 2013] Hausmann, J.; Perrakis, A.; Moolenaar, W.H. Structure-function relationships of autotaxin, a secreted lysophospholipase D (2013), Adv. Biol. Regul., 53, 112-117.
[Rancoule 2014] Rancoule, C.; Dusaulcy, R.; Treguer, K.; Gres, S.; Attane, C.; Saulnier-Blache, J.S. Involvement of autotaxin/lysophosphatidic acid signaling in obesity and impaired glucose homeostasis (2014), Biochimie, 96, 140-143.
[Ino 2012] Ino, M.; Shimizu, Y.; Tanaka, T.; Tokumura, A. Alterations of plasma levels of lysophosphatidic acid in response to fasting of rats (2012), Biol. Pharm. Bull., 35, 2059-2063.
[Wu 2014] Wu, T.; Kooi, C.V.; Shah, P.; Charnigo, R.; Huang, C.; Smyth, S.S.; Morris, A.J. Integrin-mediated cell surface recruitment of autotaxin promotes persistent directional cell migration (2014), FASEB J., 28, 861-870.
[Perrakis 2014] Perrakis, A.; Moolenaar, W.H. Autotaxin: structure-function and signaling (2014), J. Lipid Res., 55, 1010-1018.
[Hozumi 2013] Hozumi, H.; Hokari, R.; Kurihara, C.; Narimatsu, K.; Sato, H.; Sato, S.; Ueda, T.; Higashiyama, M.; Okada, Y.; Watanabe, C.; Komoto, S.; Tomita, K.; Kawaguchi, A.; Nagao, S.; Miura, S. Involvement of autotaxin/lysophospholipase D expression in intestinal vessels in aggravation of intestinal damage through lymphocyte migration (2013), Lab. Invest., 93, 508-519.
[Morishige 2013] Morishige, J.; Uto, Y.; Hori, H.; Satouchi, K.; Yoshiomoto, T.; Tokumura, A. Lysophosphatidic acid produced by hen egg white lysophospholipase D induces vascular development on extraembryonic membranes (2013), Lipids, 48, 251-262.
[Tokumura 2012] Tokumura, A.; Taira, S.; Kikuchi, M.; Tsutsumi, T.; Shimizu, Y.; Watsky, M.A. Lysophospholipids and lysophospholipase D in rabbit aqueous humor following corneal injury (2012), Prostaglandins Other Lipid Mediat., 97, 83-89.
[Borchani 2013] Borchani, L.; Sassi, A.; Ben Gharsa, H.; Safra, I.; Shahbazzadeh, D.; Ben Lasfar, Z.; El Ayeb, M. The pathological effects of heminecrolysin, a dermonecrotic toxin from Hemiscorpius lepturus scorpion venom are mediated through its lysophospholipase D activity (2013), Toxicon, 68, 30-39.
[Tsuboi 2015] Tsuboi, K.; Okamoto, Y.; Rahman, I.A.; Uyama, T.; Inoue, T.; Tokumura, A.; Ueda, N. Glycerophosphodiesterase GDE4 as a novel lysophospholipase D a possible involvement in bioactive N-acylethanolamine biosynthesis (2015), Biochim. Biophys. Acta, 1851, 537-548 .
[Rahman 2016] Rahman, I.A.; Tsuboi, K.; Hussain, Z.; Yamashita, R.; Okamoto, Y.; Uyama, T.; Yamazaki, N.; Tanaka, T.; Tokumura, A.; Ueda, N. Calcium-dependent generation of N-acylethanolamines and lysophosphatidic acids by glycerophosphodiesterase GDE7 (2016), Biochim. Biophys. Acta, 1861, 1881-1892 .
[Kise 2019] Kise, R.; Okasato, R.; Kano, K.; Inoue, A.; Kawahara, A.; Aoki, J. Identification and biochemical characterization of a second zebrafish autotaxin gene (2019), J. Biochem., 165, 269-275 .
[Ohshima 2015] Ohshima, N.; Kudo, T.; Yamashita, Y.; Mariggio, S.; Araki, M.; Honda, A.; Nagano, T.; Isaji, C.; Kato, N.; Corda, D.; Izumi, T.; Yanaka, N. New members of the mammalian glycerophosphodiester phosphodiesterase family GDE4 and GDE7 produce lysophosphatidic acid by lysophospholipase D activity (2015), J. Biol. Chem., 290, 4260-4271 .
[Mazzocca 2018] Mazzocca, A.; Schoenauer, L.M.; De Nola, R.; Lippolis, A.; Marrano, T.; Loverro, M.; Sabba, C.; Di Naro, E. Autotaxin is a novel molecular identifier of type I endometrial cancer (2018), Med. Oncol., 35, 157 .